Buspirone
Danio rerio, Comparative Toxicogenomics Database, MeSH D002065

Effects on cell and tissue processes:
- Buspirone affects embryonic organ development, in Embryo, Nonmammalian, Air Sacs (PMID 25663337)
